MNXR192072: galactitol:NAD+ 1-oxidoreductase

Reaction: NADH (MNXM10) + alpha-D-galactose (MNXM1364486) + H(+) (MNXM1) = galactitol (MNXM1233) + NAD(+) (MNXM8)
Mass and charge balanced.
EC numbers: 1.1.1.21 (aldose reductase)

The same reaction in each source database:
- ModelSEED rxn15123 (galactitol:NAD+ 1-oxidoreductase; R01093): NADH + H+ + alpha-D-Galactose = NAD + Dulcose
- VMH DGALOR: h + Nicotinamide adenine dinucleotide - reduced + D-Galactose => Nicotinamide adenine dinucleotide + galactitol
